# SSTR3
Type: protein
Organism: Homo sapiens
Identifier: P32745
Protein name: Somatostatin receptor type 3

Curated causal relations that act on it:
- somatostatin (small molecule) up-regulates the activity of SSTR3 by chemical activation.
  Evidence (PMID 31160049; Homo sapiens, HEK-293A cell; Ligand-GPCR dataset): Here we systematically quantified ligand-induced interactions between 148 GPCRs and all 11 unique G alpha subunit C-termini. For each receptor, we probed chimeric G alpha subunit activation via a transforming growth factor-alpha (TGF alpha) shedding response in HEK293 cells lacking endogenous Gq/11- and G12/13- signaling.   We defined positive coupling if any member of the subfamily scored LogRAi ≥ -1 and negative coupling if all of the members scored LogRAi < -1 (Figure 3A-B). ROC analysis gives AUC = 0.78 (Figure S4A) when considering high-confidence known coupling data and suggested a threshold of LogRAi ≥ -1.0 for defining true couplings.   The score associated to this interaction has a LogRAi ≥ -1.0.